Candidate Homo sapiens genes, from OCR of the figure and alias matching: BAMBI, SMAD4, IFNG, SMAD6, SMAD7, CUL1, SKP1, MYC, TGFBR1, SMAD2, SMAD3, DAXX, RHOA, FST, PITX2, NODAL

Caption: Gene activities in the TGF beta signaling pathway.
Paper: Identification of Alternatively-Activated Pathways between Primary Breast Cancer and Liver Metastatic Cancer Using Microarray Data. Limei Wang, et al. Genes (Basel). 2019 Oct;10(10):753. PMC6826985, F7
Pathway figure: Gene activities in the TGF beta signaling pathway
